MNXR158069: reaction in the MetaNetX namespace

Reaction: Hemoglobin = 4 HemeBoxidized + Polypeptide
Not balanced or not checked.
Compounds:
- Hemoglobin (MNXM1092075; biggM:Hb)
- HemeBoxidized (MNXM1093146; biggM:hemeBo)
- Polypeptide (MNXM1094016; biggM:polypep)

The same reaction in each source database:
- BiGG HBD1: 4 HemeBoxidized + Polypeptide = Hemoglobin
